Data on one enzyme class from the literature (BRENDA) (part 17 of 21)
Reaction: colominic acid + H2O = sialic acid + lactose

Molecular weight (continued):
- 70600 Da (gel filtration); Streptococcus pneumoniae [Stahl 1972, Tanenbaum 1971]
- 72700 Da (x * 72700, calculated from amino acid sequence); Trypanosoma rangeli [Zeuner 2014]
- 77000 Da (x * 77000, isoform NanI, SDS-PAGE); Clostridium perfringens [Li 2014]
- 80000 Da (x * 80000, SDS-PAGE); Pasteurella multocida [Mizan 2000]
- 87000 Da; Arthrobacter sp. [Abrashev 2000]
- 87000 Da (gel filtration); Arthrobacter sialophilus [Wang 1977]
- 88000 Da (gel filtration); Arthrobacter sp. [Wang 1978]
- 88000 Da (strain L); Paenarthrobacter ureafaciens [Abrashev 2000]
- 90000 Da; Vibrio cholerae serotype O1 [Abrashev 2000]
- 90000 Da (gel filtration); Streptococcus sp. [Davis 1979]
- 90000 Da (group A enzyme); Streptococcus sp. [Abrashev 2000]
- 92000 Da (gel filtration); Bacteroides fragilis [Berg 1983]

pH optimum:
- 10 (assay at); Homo sapiens [Sandbhor 2011]
- 3-4; Patiria pectinifera [Iriyama 2000]
- 3.1-4; Bos taurus [Preti 1974]
- 3.5; Aspergillus fumigatus [Warwas 2010]
- 3.8; Bos taurus [Schengrund 1979]
- 3.8 (assay at); Mus musculus [Papini 2004]
- 3.9; Homo sapiens [Waters 1994]
- 4; Homo sapiens [Meyer 1981]
- 4 (sialidase isoenzyme NA1); Glutamicibacter nicotianae [Abrashev 2005]
- 4-4.5; Homo sapiens [Michalski 1982]
- 4-4.8 (potassium acetate buffer); Clostridium perfringens [Cassidy 1966]
- 4-5; Homo sapiens [Hiraiwa 1987]
- 4.1 (assay at); Crassostrea virginica [Inoue 2001]
- 4.1 (ganglioside mixture as substrate); Homo sapiens [Michalski 1986]
- 4.2; Asterias rubens, Sus scrofa [Schauer 1989, Nagaoka 1998]
- 4.2-4.6; Homo sapiens [Thomas 1979]
- 4.3 (sialyllactose as substrate); Oryctolagus cuniculus [Srivastava 1977]
- 4.3-5.2; Clostridium perfringens [Nees 1975]
- 4.4; Rattus norvegicus, Bos taurus [Baricos 1986, Gatt 1969]
- 4.4 (sialyllactose as substrate); Homo sapiens [Michalski 1986]
- 4.4 (with substrate alpha-(2-6)-sialyllactose); influenza A virus [de Barros 2003]
- 4.5; Homo sapiens, unidentified influenza virus, Oryctolagus cuniculus, Clostridium chauvoei, Bifidobacterium bifidum [Lieser 1989, Arora 1986, Chen 1994, Ha 2004, Useh 2006, Ashida 2018]
- 4.5 (purified recombinant mutant); Human respirovirus 1 [Wang 2001]
- 4.5-7 (wild type, K1 and K2); Clostridium perfringens [Roggentin 1992]
- 4.6; Homo sapiens, Oryzias latipes, Oreochromis niloticus [Schauer 1984b, Shiozaki 2014, Chigwechokha 2014]
- 4.6 (acetate buffer); Murine respirovirus [Barnes 1987]
- 4.7; Sus scrofa [Tuppy 1968]
- 4.7 (sialyllactose as substrate); Rattus norvegicus [Miyagi 1984]
- 4.8; Sus scrofa [Kobayashi 2000]
- 5; Actinomyces viscosus, Homo sapiens, Treponema denticola [Teufel 1989, Tallman J.F.; Brady 1973, Kurniyati 2013]
- 5 (assay at); Homo sapiens, influenza A virus [Albohy 2010, Li 2011b]
- 5 (crude native enzyme); Human respirovirus 1 [Wang 2001]
- 5 (neuraminidase I); Rhinella arenarum [De Martinez 1973]
- 5 (sialidase isoenzyme NA2); Glutamicibacter nicotianae [Abrashev 2005]
- 5-6; Bifidobacterium longum subsp. infantis [von Nicolai 1981]
- 5-7; Trichomonas vaginalis, Arthrobacter sp., Clostridium perfringens, Paenarthrobacter ureafaciens, Vibrio cholerae serotype O1, Corynebacterium diphtheriae, Corynebacterium ulcerans, Paeniclostridium sordellii, Glutamicibacter nicotianae, Streptococcus sp., Clostridium chauvoei, Pasteurella multocida, Micromonospora viridifaciens, Erysipelothrix rhusiopathiae [Abrashev 2000]
- 5.5; Corynebacterium ulcerans, Clostridium tertium, Homo sapiens, Clostridium chauvoei, Entamoeba histolytica, Clostridium perfringens [Vertiev 1981, Grobe 1998, Martinez-Zorzano 1996, Heuermann 1991, Nok 2003a, Li 2011a, Li 2014]
- 5.5 (assay at); Clostridium perfringens, Paenarthrobacter ureafaciens, Cricetulus griseus, influenza A virus [Inoue 2001, Burg 2001, Mohan 2010, Li 2011b]
- 5.5 (higher molecular mass sialidase); Clostridium perfringens [Roggentin 1995]
- 5.5 (phosphate buffer); Murine respirovirus [Barnes 1987]
- 5.5-5.6; Triatoma infestans [Amino 1998]
- 5.5-7; Macrobdella sp., Salmonella enterica subsp. enterica serovar Typhimurium str. LT2 [Chou 1994, Hoyer 1991]
- 5.6; Homo sapiens [Tringali 2004]
- 5.6 (citrate-phosphate or Tris-maleate buffer); Clostridium perfringens [Cassidy 1966]
- 5.7; Streptococcus sp. [Davis 1979]
- 5.8 (assay at); Vibrio cholerae serotype O1 [Inoue 2001]
- 5.9; Cricetulus griseus [Warner 1993]
- 5.9 (assay at); influenza A virus [Johansson 2003]
- 6; Bacteroides fragilis, Streptococcus oralis, Homo sapiens [von Nicolai 1983, Byers 2000, Ha 2005]
- 6 (isoform Am0707); Akkermansia muciniphila [Huang 2015]
- 6 (orosomucoid as substrate); Rattus norvegicus [Miyagi 1986]
- 6.1; Bacteroides fragilis [Tanaka 1992]
- 6.1 (small sialidase); Clostridium perfringens [Roggentin 1995]
- 6.2-6.8 (depending on the buffer system); Pasteurella multocida [Mizan 2000]
- 6.4; Bacteroides fragilis [Berg 1983]
- 6.5; Trypanosoma evansi, Trypanosoma vivax, Bacteroides fragilis [Nok 2003b, Buratai 2006, Guo 2018]
- 6.5 (K3); Clostridium perfringens [Roggentin 1992]
- 6.5 (sialyllactose as substrate); Rattus norvegicus [Miyagi 1986]
- 6.5-7; Tritrichomonas mobilensis [Babal 1995]
- 6.6 (neuraminidase III); Rhinella arenarum [De Martinez 1973]
- 6.7; Streptococcus pneumoniae [Stahl 1972]
- 6.9; Trypanosoma brucei [Engstler 1992]
- 7 (around pH 7.0); Corynebacterium diphtheriae [Kim 2010]
- 7 (assay at); Trypanosoma cruzi [Harrison 2011]
- 7 (in 50 mM Tris-HCl buffer); Bacteroides thetaiotaomicron [Park 2013]
- 7 (isoform Am2085); Akkermansia muciniphila [Huang 2015]
- 7.2 (assay at); Trypanosoma cruzi [Amaya 2004]
- 7.4 (assay at); influenza B virus, Avian orthoavulavirus 1 [Katinger 2004a, Estevez 2011]
- 7.5 (assay at); Avian orthoavulavirus 1 [Ferreira 2004]
- 7.5 (isoform Am1757); Akkermansia muciniphila [Huang 2015]
- 8 (isoform Am0705); Akkermansia muciniphila [Huang 2015]
- 8.3 (neuraminidase II); Rhinella arenarum [De Martinez 1973]

pH range:
- 3-5.8; Homo sapiens [Meyer 1981]
- 3-6; Actinomyces viscosus [Teufel 1989]
- 3-6 (pH 3.0: about 65% of maximal activity, pH 6.0: about 50% of maximal activity, sialidase isoenzyme NA1); Glutamicibacter nicotianae [Abrashev 2005]
- 3.5-5 (pH 3.5: about 30% of maximal activity, pH 5.0: about 60% of maximal activity); Homo sapiens [Ha 2004]
- 3.5-5.5; Oryctolagus cuniculus [Chen 1994]
- 3.5-6.5 (pH 3.5: about 55% of maximal activity, pH 6.5: about 55% of maximal activity, sialidase isoenzyme NA2); Glutamicibacter nicotianae [Abrashev 2005]
- 4-11; Clostridium perfringens [Nees 1975]
- 4-6; Sus scrofa [Nagaoka 1998]
- 4-6.8; influenza A virus [de Barros 2003]
- 4-7.5; Clostridium chauvoei [Heuermann 1991]
- 4-8; Triatoma infestans [Amino 1998]
- 4-8.5 (complete cessation of activity at pH 4 and 8.5); Trypanosoma vivax [Buratai 2006]
- 4-9; Streptococcus oralis, Pasteurella multocida [Byers 2000, Mizan 2000]
- 4-9 (isoform Am0707 shows considerable enzymatic activity between pH 4.0 and 9.0); Akkermansia muciniphila [Huang 2015]
- 4.5-6; Corynebacterium ulcerans [Vertiev 1981]
- 4.5-6.5 (activity range, almost inactive at pH 4.0 and pH 7.0); Homo sapiens [Li 2011a]
- 4.5-7.5; Cricetulus griseus [Warner 1993]
- 4.5-8; Clostridium tertium [Grobe 1998]
- 5-9; Bacteroides fragilis [Tanaka 1992]
- 5.5-9; Pasteurella multocida [Mizan 2000]
- 6-8 (more than 70% of activity is maintained from pH 6.0 to 8.0); Bacteroides thetaiotaomicron [Park 2013]
- 6-9.5; influenza A virus [Chou 2000]
- 8 (the enzyme shows broad pH specificity of sialidase activity even at neutral and alkaline pH with 30% activity remaining at pH 8.0); Oryzias latipes [Shiozaki 2014]
- 9 (at pH 9.0, the activity of all three sialidase isoforms has decreased by about 50%); Clostridium perfringens [Li 2014]

Temperature optimum:
- 25 °C (assay at); Trypanosoma cruzi [Amaya 2004]
- 35 °C; Trypanosoma brucei [Engstler 1992]
- 35-40 °C (about); Trichomonas vaginalis, Clostridium perfringens, Vibrio cholerae serotype O1, Corynebacterium diphtheriae, Corynebacterium ulcerans, Paeniclostridium sordellii, Glutamicibacter nicotianae, Streptococcus sp., Clostridium chauvoei, Pasteurella multocida, Erysipelothrix rhusiopathiae [Abrashev 2000]
- 37 °C; Actinomyces viscosus, Asterias rubens, Corynebacterium ulcerans, Bos taurus, Clostridium chauvoei, influenza B virus, Entamoeba histolytica, Trypanosoma evansi, Trypanosoma vivax, Oryzias latipes [Teufel 1989, Schauer 1989, Vertiev 1981, Schengrund 1979, Heuermann 1991, Katinger 2004a, Nok 2003a, Nok 2003b, Buratai 2006, Shiozaki 2014]
- 37 °C (assay at); Clostridium perfringens, Paenarthrobacter ureafaciens, Vibrio cholerae serotype O1, Crassostrea virginica, Cricetulus griseus, influenza A virus, Pasteurella multocida, Mus musculus, Human respirovirus 1, Homo sapiens, Aspergillus fumigatus, Avian orthoavulavirus 1, Trypanosoma cruzi [Inoue 2001, Burg 2001, de Barros 2003, Chou 2000, Mizan 2000, Johansson 2003, Papini 2004, Wang 2001, Frank 2008, Sandbhor 2011, Albohy 2010, Warwas 2010, Estevez 2011, Mohan 2010, Li 2011a, Harrison 2011, Li 2011b]
- 37 °C (isoform NanJ); Clostridium perfringens [Li 2014]
- 37 °C (neuraminidase III); Rhinella arenarum [De Martinez 1973]
- 37 °C (small sialidase); Clostridium perfringens [Roggentin 1995]
- 37-42 °C (the enzyme shows highest activities at temperatures between 37°C and 42°C, and decreases rapidly above 45°C); Akkermansia muciniphila [Huang 2015]
- 37.5 °C; Homo sapiens [Ha 2005]
- 40 °C; Clostridium chauvoei, Bacteroides thetaiotaomicron [Useh 2006, Park 2013]
- 40 °C (neuraminidase I and II); Rhinella arenarum [De Martinez 1973]
- 40 °C (sialidase isoenzyme NA1); Glutamicibacter nicotianae [Abrashev 2005]
- 40 °C (sialidase isoenzyme NA2); Glutamicibacter nicotianae [Abrashev 2005]
- 40-45 °C; Bifidobacterium bifidum [Ashida 2018]
- 43 °C (isoform NanH); Clostridium perfringens [Li 2014]
- 45 °C; Bacteroides fragilis [Guo 2018]
- 48 °C (isoform NanI sialidase activity steadily increases with temperature until 48°C); Clostridium perfringens [Li 2014]
- 50 °C; Clostridium tertium [Grobe 1998]
- 50-58 °C; Arthrobacter sp., Paenarthrobacter ureafaciens, Micromonospora viridifaciens [Abrashev 2000]
- 51-55 °C (higher molecular mass sialidase); Clostridium perfringens [Roggentin 1995]
- 70 °C; Bos taurus [Preti 1974]

Temperature range:
- broad range; influenza B virus [Katinger 2004a]
- 10-60 °C; Actinomyces viscosus [Teufel 1989]
- 18-43 °C; Trypanosoma brucei [Engstler 1992]
- 30-50 °C (30°C: about 50% of maximal activity, 50°C: about 70% of maximal activity, sialidase isoenzyme NA2); Glutamicibacter nicotianae [Abrashev 2005]
- 30-50 °C (30°C: about 50% of maximal activity, 50°C: about 85% of maximal activity, sialidase isoenzyme NA1); Glutamicibacter nicotianae [Abrashev 2005]
- 30-50 °C (more than 60% of activity is maintained from 30 to 50°C); Bacteroides thetaiotaomicron [Park 2013]
- 4-37 °C (stable for 24 h); Streptococcus sp. [Davis 1979]
- 4-50 °C; Clostridium chauvoei [Heuermann 1991]
- 4-55 °C; Paeniclostridium sordellii [Abrashev 2000]
- 5-55 °C (small sialidase); Clostridium perfringens [Roggentin 1995]

pI:
- 4.7 (isoelectric focusing); Mumps orthorubulavirus [Santos-Lopez 2009]

pH stability:
- 10 (maximal stability around, sialidase isoenzyme NA1); Glutamicibacter nicotianae [Abrashev 2005]
- 10 (maximal stability around, sialidase isoenzyme NA2); Glutamicibacter nicotianae [Abrashev 2005]
- 3-8; Clostridium perfringens [Cassidy 1966]
- 5-6 (the enzyme shows more than 50% activity after 1 h at pH 5.0-6.0); Bacteroides fragilis [Guo 2018]
- 6-9; Streptococcus pneumoniae [Stahl 1972]
- 6-9 (the enzyme is stable over the pH range of 6.0-9.0); Bifidobacterium bifidum [Ashida 2018]

Thermal stability:
- 6 h, 20% loss in activity; Bos taurus [Gatt 1969]
- 20-40 °C (the enzyme remains stable after 1 h at 20-40°C); Bacteroides fragilis [Guo 2018]
- 25 °C (the enzyme is stable at 4 and 25°C for 24 h. At 37°C, the activity is retained for at least 7 h in the monovalent bulks, but by 24 h it has about 50% of its original activity. Three freeze-thaw cycles lead to a loss of about 70% of enzyme activity); influenza A virus [Sultana 2014]
- 25 °C (the enzyme is stable at 4 and 25°C for 24 h. At 37°C, the activity is retained for at least 7 h in the monovalent bulks, but by 24 h it has about 75% of its original activity. Three freeze-thaw cycles lead to a loss of about 20% of enzyme activity); influenza A virus [Sultana 2014]
- 25-65 °C (engineered free sialidase Tr6 is stable at 25°C for at least 24 h. At 45°C the enzyme is stable for at least 100 min. 2% of the initial trans-sialidase activity is retained after 5 min of incubation at 65°C); Trypanosoma rangeli [Zeuner 2014]
- 37 °C (24 h stable); Pseudomonas aeruginosa [Leprat 1980]
- 4 °C (24 h, 50% loss of activity); Homo sapiens [Tringali 2004]
- 40 °C (the enzyme is stable at temperatures less than 40°C); Bifidobacterium bifidum [Ashida 2018]
- 45 °C (5 min, 60% loss in activity); Homo sapiens [Martinez-Zorzano 1996]
- 49 °C (Tm-value, sialidase isoenzyme NA2); Glutamicibacter nicotianae [Abrashev 2005]
- 50 °C (30 min, about 30% loss of activity of sialidase isoenzyme NA1); Glutamicibacter nicotianae [Abrashev 2005]
- 50 °C (30 min, about 30% loss of activity of sialidase isoenzyme NA2); Glutamicibacter nicotianae [Abrashev 2005]
- 50 °C (30 min, complete inactivation); Homo sapiens [Michalski 1986]
- 50 °C (after 10 min inactivated); Streptococcus sp. [Davis 1979]
- 50 °C (inactive); unidentified influenza virus [Arora 1986]
- 50 °C (the NanI sialidase shows no loss of activity after a 10 min incubation at 50°C in Tris-HCl buffer, pH 7.2); Clostridium perfringens [Li 2014]
- 51 °C (Tm-value, sialidase isoenzyme NA1); Glutamicibacter nicotianae [Abrashev 2005]
- 52 °C (inactivated); Homo sapiens [Thomas 1979]
- 56 °C (after 30 min 80% loss in activity); Pseudomonas aeruginosa [Leprat 1980]
- 56 °C (inactivation); influenza A virus [de Barros 2003]
- 60 °C (after 30 min nearly complete loss in activity); Sus scrofa [Tuppy 1968]

Enzyme: EC 3.2.1.18: exo-alpha-sialidase.

References:
[Teufel 1989] Teufel, M.; Roggentin, P.; Schauer, R. Properties of sialidase isolated from Actinomyces viscosus DSM 43798 (1989), Biol. Chem. Hoppe-Seyler, 370, 435-443.
[Schauer 1989] Schauer, R.; Wember, M. Isolation and characterization of a sialidase from the starfish Asterias rubens (1989), Biol. Chem. Hoppe-Seyler, 370, 183-190.
[Lieser 1989] Lieser, M.; Harms, E.; Kern, H.; Bach, G.; Cantz, M. Ganglioside GM3 sialidase activity in fibroblasts of normal individuals and of patients with sialidosis and mucolipidosis IV (1989), Biochem. J., 260, 69-74.
[Barnes 1987] Barnes, J.A.; Allan T.M. Characterization of Sendai virus neuraminidase activity (1987), Enzyme Microb. Technol., 6, 553-558.
[Hiraiwa 1987] Hiraiwa, M.; Uda, Y.; Nishizawa, M.; Miyatake, T. Human placental sialidase: partial purification and characterization (1987), J. Biochem., 101, 1273-1279.
[Arora 1986] Arora, D.J.S.; Gabriel, L.F. Characterization of influenza virus neuraminidase with haemagglutinin activity and its comparison with that of viral neuraminidase (1986), Biochim. Biophys. Acta, 884, 73-83.
[Baricos 1986] Baricos, W.H.; Cortez-Schwartz, S.; Shah, S.V. Renal neuraminidase: characterization in normal rat kidney and measurement in experimentally induced nephrotic syndrome (1986), Biochem. J., 239, 705-710.
[Michalski 1986] Michalski, J.C.; Corfield, A.P.; Schauer, R. Properties of human liver lysosomal sialidase (1986), Biol. Chem. Hoppe-Seyler, 367, 715-722.
[Miyagi 1986] Miyagi, T.; Tsuiki, S. Purification and characterization of cytosolic sialidase from rat liver (1986), J. Biol. Chem., 260, 6710-6716.
[Miyagi 1984] Miyagi, T.; Tsuiki, S. Rat liver lysosomal sialidase: solubilization, substrate specificity and comparison with the cytosolic sialidase (1984), Eur. J. Biochem., 141, 75-81.
[Schauer 1984b] Schauer, R.; Wember, M.; Tschetsche, H. Isolation and characterization of an oligosaccharide- and glycoprotein-specific sialidase from human leucocytes (1984), Hoppe-Seyler's Z. Physiol. Chem., 365, 419-426.
[Berg 1983] Berg, J.O.; Lindqvist, L.; Andersson, G.; Nord, C.E. Neuraminidase in Bacteroides fragilis (1983), Appl. Environ. Microbiol., 46, 75-80.
[von Nicolai 1983] von Nicolai, H.; Hammann, R.; Werner, H.; Zilliken, F. Isolation and characterization of sialidase from Bacteroides fragilis (1983), FEMS Microbiol. Lett., 17, 217-220.
[Michalski 1982] Michalski, J.C.; Corfield, A.P.; Schauer, R. Solubilization and affinity chromatography of a sialidase from human liver (1982), Hoppe-Seyler's Z. Physiol. Chem., 363, 1097-1102.
[Meyer 1981] Meyer, D.M.; Lemmonier, M.; Bourrillon, R. Human liver neuraminidase (1981), Biochem. Biophys. Res. Commun., 103, 1302-1309.
[Vertiev 1981] Vertiev, Y.V.; Ezepchuk Y.V. Purification and characterization of some enzymatic properties of neuraminidase from Corynebacterium ulcerans (1981), Hoppe-Seyler's Z. Physiol. Chem., 362, 1339-1344.
[von Nicolai 1981] von Nicolai, H.; Esser, P.; Lauer, E. Partial purification of neuraminidase from Bifidobacterim lactentis (1981), Hoppe-Seyler's Z. Physiol. Chem., 362, 153-162.
[Leprat 1980] Leprat, R.; Michel-Briand, Y. Extracellular neuraminidase production by a strain of Pseudomonas aeruginosa isolated from cystic fibrosis (1980), Ann. Microbiol., 131, 209-222.
[Wang 1977] Wang, P.; Schafer, D.; Hohm C.E.; Tanenbaum, S.W.; Flashner, M. Properties of Arthrobacter sialophilus neuraminidase (1977), Glycoconjugate Res., 2, 955-957.
[Schengrund 1979] Schengrund, C.L.; Repman, M.A.; Nelson, J.T. Distribution in spleen subcellular organelles of sialidase active towards natural sialoglycolipid and sialoglycoprotein substrates (1979), Biochim. Biophys. Acta, 568, 377-385.
[Davis 1979] Davis, L.; Baig, M.M.; Ayoub, E.M. Properties of extracellular neuraminidase produced by group A Streptococcus (1979), Infect. Immun., 24, 780-786.
[Thomas 1979] Thomas, G.H.; Reynolds, L.W.; Miller, C.S. Characterization of neuraminidase activity of cultured human fibroblasts (1979), Biochim. Biophys. Acta, 568, 39-48.
[Wang 1978] Wang, P.; Tanenbaum, S.W.; Flashner, M. Purification and properties of Arthrobacter neurminidase (1978), Biochim. Biophys. Acta, 523, 170-180.
[Srivastava 1977] Srivastava, P.N.; Abou-Issa, H. Purification and properties of rabbit spermatozoal acrosomal neuraminidase (1977), Biochem. J., 161, 193-200.
[Nees 1975] Nees, S.; Veh, R.W.; Schauer, R.; Ehrlich, K. Purification and characterization of neuraminidase from Clostridium perfringens (1975), Hoppe-Seyler's Z. Physiol. Chem., 356, 1027-1042.
[Preti 1974] Preti, A.; Lombardo, A.; Cestaro, B.; Zambotti, S.; Tettamanti, G. Studies on brain membrane-bound neuraminidase (1974), Biochim. Biophys. Acta, 350, 406-414.
[Tallman J.F.; Brady 1973] Tallman J.F.; Brady, R.O. The purification and properties of a mammalian neuraminidase (sialidase) (1973), Biochim. Biophys. Acta, 293, 434-443.
[Stahl 1972] Stahl, W.L.; O'Tool, R.D. Pneumococcal neuraminidase: purification and properties (1972), Biochim. Biophys. Acta, 268, 480-487.
[Tanenbaum 1971] Tanenbaum, S.W.; Sun, S.C. Some molecular properties of pneumococcal neuraminidase isoenzymes (1971), Biochim. Biophys. Acta, 229, 824-828.
[Gatt 1969] Gatt, S.; Leibovitz, Z. Neuraminidase from calf brain (1969), Methods Enzymol., 14, 149-152.
[Tuppy 1968] Tuppy, H.; Palese, P. Neuraminidase aus Schweinenieren (1968), Hoppe-Seyler's Z. Physiol. Chem., 349, 1169-1178.
[Cassidy 1966] Cassidy, J.T.; Jourdian, G.W.; Roseman, S. Sialidase from Clostridium perfringens (1966), Methods Enzymol., 8, 680-685.
[De Martinez 1973] De Martinez, N.R.; Olavarria, J.M. Metabolism of sialic acids in toad oviduct (1973), Biochim. Biophys. Acta, 320, 301-310.
[Chou 1994] Chou, M.Y.; Li, S.C.; Kiso, M.; Hasegawa, A.; Li, Y.T. Purification and characterization of sialidase L, a NeuAc alpha(2-3)Gal-specific sialidase (1994), J. Biol. Chem., 269, 18821-18826.
[Waters 1994] Waters, P.J.; Corfield, A.P.; Eisenthal, R.; Pennok, C.A. Freeze-stable sialidase activity in human leucocytes: substrate specificity, inhibitor susceptibility, detergent requirements and subcellular localization (1994), Biochem. J., 301, 777-784.
[Chen 1994] Chen, X.G.; Nagai, T.; Yamada, H. Sialidase in rabbit blood (1994), Eur. J. Biochem., 221, 655-664.
[Amino 1998] Amino, R.; Porto, R.M.; Chammas, R.; Egami, M.I.; Schenkman, S. Identification and characterization of a sialidase released by the salivary gland of the hematophagous insect Triatoma infestans (1998), J. Biol. Chem., 273, 24575-24582.
[Hoyer 1991] Hoyer, L.L.; Roggentin, P.; Schauer, R.; Vimr, E.R. Purification and properties of cloned Salmonella typhimurium LT2 sialidase with virus-typical kinetic preference for sialyl alpha2-3 linkages (1991), J. Biochem., 110, 462-467.
[Engstler 1992] Engstler, M.; Reuter, G.; Schauer, R. Purification and characterization of a novel sialidase found in procyclic culture forms of Trypanosoma brucei (1992), Mol. Biochem. Parasitol., 54, 21-30.
[Grobe 1998] Grobe, K.; Sartori, B.; Traving, C.; Schauer, R.; Roggentin, P. Enzymatic and molecular properties of the Clostridium tertium sialidase (1998), J. Biochem., 124, 1101-1110.
[Roggentin 1995] Roggentin, P.; Kleineidam, R.G.; Schauer, R. Diversity in the properties of two sialidase isoenzymes produced by Clostridium perfringens spp. (1995), Biol. Chem. Hoppe-Seyler, 376, 569-575.
[Kobayashi 2000] Kobayashi, T.; Ito, M.; Ikeda, K.; Tannaka, K.; Saito, M. Purification and characterization of a membrane-bound sialidase from pig liver (2000), J. Biochem., 127, 569-575.
[Tanaka 1992] Tanaka, H.; Ito, F.; Iwasaki, T. Purification and characterization of sialidase from Bacteroides fragilis SBT3182 (1992), Biochem. Biophys. Res. Commun., 189, 524-529.
[Babal 1995] Babal, P.; Pindak, F.F. Purification and basic characteristics of sialidase from Tritrichomonas mobilensis (1995), Folia Biol. (Praha), 41, 319-330.
[Byers 2000] Byers, H.L.; Tarelli, E.; Homer, K.A.; Beighton, D. Isolation and characterisation of sialidase from strain of Streptococcus oralis (2000), J. Med. Microbiol., 49, 235-244.
[Martinez-Zorzano 1996] Martinez-Zorzano, V.S.; Feijoo, C.; de la Cadena, M.P.; Butron, M.; Fernandez-Briera, A.; Rodriguez-Berrocal, F.J. Human colon sialidase: characterization and activity levels in normal mucosa and colonic adenocarcinoma (1996), Enzyme Protein, 48, 282-290.
[Nagaoka 1998] Nagaoka, M.; Saitoh, M.; Shiraishi, T.; Nagaoka, H.; Iriyama, N.; Furuhata, K.; Uda, Y. Purification and characterization of sialidase from porcine liver (1998), Biol. Pharm. Bull., 21, 682-687.
[Warner 1993] Warner, T.G.; Chang, J.; Ferrari, J.; Harris, R.; McNerney, T.; Bennett, G.; Burnier, J.; Sliwkowski, M.B. Isolation and properties of a soluble sialidase from the culture fluid of chinese hamster ovary cells (1993), Glycobiology, 3, 455-463.
[Heuermann 1991] Heuermann, D.; Roggentin, P.; Kleineidam, R.G.; Schauer, R. Purification and characterization of a sialidase from Clostridium chauvoei NC08596 (1991), Glycoconj. J., 8, 95-101.
[Roggentin 1992] Roggentin, T.; Kleineidam, R.G.; schauer, R.; Roggentin, P. Effects of site-specific mutations on the enzymatic properties of a sialidase from Clostridium perfringens (1992), Glycoconj. J., 9, 235-240.
[Katinger 2004a] Katinger, D.; Romanova, J.; Ferko, B.; Fekete, H.; Egorov, A. Effect of a single mutation in neuraminidase on the properties of Influenza B virus isolates (2004), Arch. Virol., 149, 173-181.
[Inoue 2001] Inoue, S.; Lin, S.L.; Inoue, Y.; Groves, D.R.; Thomson, R.J.; von Itzstein, M.; Pavlova, N.V.; Li, S.C.; Li, Y.T. A unique sialidase that cleaves the Neu5Gcalpha2->5-OglycolylNeu5Gc linkage: comparison of its specificity with that of three microbial sialidases toward four sialic acid dimers (2001), Biochem. Biophys. Res. Commun., 280, 104-109.
[Burg 2001] Burg, M.; Muthing, J. Characterization of cytosolic sialidase from Chinese hamster ovary cells: part I: cloning and expression of soluble sialidase in Escherichia coli (2001), Carbohydr. Res., 330, 335-346.
[Iriyama 2000] Iriyama, N.; Takeuchi, N.; Shiraishi, T.; Izumi, K.; Sawada, M.T.; Takahashi, N.; Furuhata, K.; Ogura, H.; Uda, Y. Enzymatic properties of sialidase from the ovary of the starfish, Asterina pectinifera (2000), Comp. Biochem. Physiol. B, 126, 561-569.
[Abrashev 2000] Abrashev, I.; Dulguerova, G. Neuraminidases (sialidases) from bacterial origin (2000), Exp. Pathol. Parasitol., 4, 35-40.
[de Barros 2003] de Barros, J.F., Jr.; Sales Alviano, D.; da Silva, M.H.; Dutra Wigg, M.; Sales Alviano, C.; Schauer, R.; dos Santos Silva Couceiro, J.N. Characterization of sialidase from an influenza A (H3N2) virus strain: kinetic parameters and substrate specificity (2003), Intervirology, 46, 199-206.
[Chou 2000] Chou, D.T.H.; Watson, J.N.; Scholte, A.A.; Borgford, T.J.; Bennet, A.J. Effect of neutral pyridine leaving groups on the mechanisms of influenza type A viral sialidase-catalyzed and spontaneous hydrolysis reactions of alpha-D-N-acetylneuraminides (2000), J. Am. Chem. Soc., 122, 8357-8364.
[Mizan 2000] Mizan, S.; Henk, A.; Stallings, A.; Maier, M.; Lee, M.D. Cloning and characterization of sialidases with 2-6' and 2-3' sialyl lactose specificity from Pasteurella multocida (2000), J. Bacteriol., 182, 6874-6883.
[Johansson 2003] Johansson, B.E.; Brett, I.C. Variation in the divalent cation requirements of influenza A virus N2 neuraminidases (2003), J. Biochem., 134, 345-352.
[Papini 2004] Papini, N.; Anastasia, L.; Tringali, C.; Croci, G.; Bresciani, R.; Yamaguchi, K.; Miyagi, T.; Preti, A.; Prinetti, A.; Prioni, S.; Sonnino, S.; Tettamanti, G.; Venerando, B.; Monti, E. The plasma membrane-associated sialidase MmNEU3 modifies the ganglioside pattern of adjacent cells supporting its involvement in cell-to-cell interactions (2004), J. Biol. Chem., 279, 16989-16995.
[Ferreira 2004] Ferreira, L.; Munoz-Barroso, I.; Marcos, F.; Shnyrov, V.L.; Villar, E. Sialidase, receptor-binding and fusion-promotion activities of Newcastle disease virus haemagglutinin-neuraminidase glycoprotein: a mutational and kinetic study (2004), J. Gen. Virol., 85, 1981-1988.
[Wang 2001] Wang, Z.M.; Tong, L.L.; Grant, D.; Cihlar, T. Expression and characterization of soluble human parainfluenza virus type 1 hemagglutinin-neuraminidase glycoprotein (2001), J. Virol. Methods, 98, 53-61.
[Nok 2003a] Nok, A.J.; Rivera, W. Characterization of sialidase from Entamoaeba hystolitica and possible pathogenic role in amebiasis (2003), Parasitol. Res., 89, 302-307.
[Amaya 2004] Amaya, M.F.; Watts, A.G.; Damager, I.; Wehenkel, A.; Nguyen, T.; Buschiazzo, A.; Paris, G.; Frasch, A.C.; Withers, S.G.; Alzari, P.M. Structural insights into the catalytic mechanism of Trypanosoma cruzi trans-sialidase (2004), Structure, 12, 775-784.
[Nok 2003b] Nok, A.J.; Nzelibe, H.C.; Yako, S.K. Trypanosoma evansi sialidase: surface localization, properties and hydrolysis of ghost red blood cells and brain cells-implications in trypanosomiasis (2003), Z. Naturforsch. C, 58, 594-601.
[Buratai 2006] Buratai, L.B.; Nok, A.J.; Ibrahim, S.; Umar, I.A.; Esievo, K.A. Characterization of sialidase from bloodstream forms of Trypanosoma vivax (2006), Cell Biochem. Funct., 24, 71-77.
[Abrashev 2005] Abrashev, I.; Dulguerova, G.; Dolashka-Angelova, P.; Voelter, W. Purification and characterization of a novel sialidase from a strain of Arthrobacter nicotianae (2005), J. Biochem., 137, 365-371.
[Tringali 2004] Tringali, C.; Papini, N.; Fusi, P.; Croci, G.; Borsani, G.; Preti, A.; Tortora, P.; Tettamanti, G.; Venerando, B.; Monti, E. Properties of recombinant human cytosolic sialidase HsNEU2: The enzyme hydrolyzes monomerically dispersed GM1 ganglioside molecules (2004), J. Biol. Chem., 279, 3169-3179.
[Ha 2005] Ha, K.; Cho, S.; Kang, S.; Kim, Y.; Kim, J.; Kim, C. Cloning of human liver cytosolic sialidase from genomic DNA using splicing by overlap extension and its characterization (2005), J. Microbiol. Biotechnol., 15, 722-727.
[Ha 2004] Ha, K.T.; Lee, Y.C.; Cho, S.H.; Kim, J.K.; Kim, C.H. Molecular characterization of membrane type and ganglioside-specific sialidase (Neu3) expressed in E. coli (2004), Mol. Cell, 17, 267-273.
[Useh 2006] Useh, N.M.; Ajanusi, J.O.; Esievo, K.A.; Nok, A.J. Characterization of a sialidase (neuraminidase) isolated from Clostridium chauvoei (Jakari strain) (2006), Cell Biochem. Funct., 24, 347-352.
[Frank 2008] Frank, J.E.; Thompson, V.P.; Brown, M.P.; Sandy, J.D. Removal of O-linked and N-linked oligosaccharides is required for optimum detection of NITEGE neoepitope on ADAMTS4-digested fetal aggrecans: implications for specific N-linked glycan-dependent aggrecanolysis at Glu373-Ala374 (2008), Osteoarthritis Cartilage, 17, 777-781.
[Santos-Lopez 2009] Santos-Lopez, G.; Scior, T.; Borraz-Argueello, M.d.e.l..T.; Vallejo-Ruiz, V.; Herrera-Camacho, I.; Tapia-Ramirez, J.; Reyes-Leyva, J. Structure-function analysis of two variants of mumps virus hemagglutinin-neuraminidase protein (2009), Braz. J. Infect. Dis., 13, 24-34.
[Kim 2010] Kim, S.; Oh, D.B.; Kwon, O.; Kang, H.A. Identification and functional characterization of the NanH extracellular sialidase from Corynebacterium diphtheriae (2010), J. Biochem., 147, 523-533.
[Sandbhor 2011] Sandbhor, M.S.; Soya, N.; Albohy, A.; Zheng, R.B.; Cartmell, J.; Bundle, D.R.; Klassen, J.S.; Cairo, C.W. Substrate recognition of the membrane-associated sialidase NEU3 requires a hydrophobic aglycone (2011), Biochemistry, 50, 6753-6762.
[Albohy 2010] Albohy, A.; Li, M.D.; Zheng, R.B.; Zou, C.; Cairo, C.W. Insight into substrate recognition and catalysis by the human neuraminidase 3 (NEU3) through molecular modeling and site-directed mutagenesis (2010), Glycobiology, 20, 1127-1138.
[Warwas 2010] Warwas, M.L.; Yeung, J.H.; Indurugalla, D.; Mooers, A.O.; Bennet, A.J.; Moore, M.M. Cloning and characterization of a sialidase from the filamentous fungus, Aspergillus fumigatus (2010), Glycoconj. J., 27, 533-548.
[Estevez 2011] Estevez, C.; King, D.J.; Luo, M.; Yu, Q. A single amino acid substitution in the haemagglutinin-neuraminidase protein of Newcastle disease virus results in increased fusion promotion and decreased neuraminidase activities without changes in virus pathotype (2011), J. Gen. Virol., 92, 544-551.
[Mohan 2010] Mohan, S.; McAtamney, S.; Haselhorst, T.; von Itzstein, M.; Pinto, B.M. Carbocycles related to oseltamivir as influenza virus group-1-specific neuraminidase inhibitors. Binding to N1 enzymes in the context of virus-like particles (2010), J. Med. Chem., 53, 7377-7391.
[Li 2011a] Li, Y.; Cao, H.; Yu, H.; Chen, Y.; Lau, K.; Qu, J.; Thon, V.; Sugiarto, G.; Chen, X. Identifying selective inhibitors against the human cytosolic sialidase NEU2 by substrate specificity studies (2011), Mol. Biosyst., 7, 1060-1072.
[Harrison 2011] Harrison, J.A.; Kartha, K.P.; Fournier, E.J.; Lowary, T.L.; Malet, C.; Nilsson, U.J.; Hindsgaul, O.; Schenkman, S.; Naismith, J.H.; Field, R.A. Probing the acceptor substrate binding site of Trypanosoma cruzi trans-sialidase with systematically modified substrates and glycoside libraries (2011), Org. Biomol. Chem., 9, 1653-1660.
[Li 2011b] Li, Y.; Cao, H.; Dao, N.; Luo, Z.; Yu, H.; Chen, Y.; Xing, Z.; Baumgarth, N.; Cardona, C.; Chen, X. High-throughput neuraminidase substrate specificity study of human and avian influenza A viruses (2011), Virology, 415, 12-19.
[Li 2014] Li, J.; McClane, B.A. The sialidases of Clostridium perfringens type D strain CN3718 differ in their properties and sensitivities to inhibitors (2014), Appl. Environ. Microbiol., 80, 1701-1709.
[Park 2013] Park, K.H.; Kim, M.G.; Ahn, H.J.; Lee, D.H.; Kim, J.H.; Kim, Y.W.; Woo, E.J. Structural and biochemical characterization of the broad substrate specificity of Bacteroides thetaiotaomicron commensal sialidase (2013), Biochim. Biophys. Acta, 1834, 1510-1519.
[Zeuner 2014] Zeuner, B.; Luo, J.; Nyffenegger, C.; Aumala, V.; Mikkelsen, J.D.; Meyer, A.S. Optimizing the biocatalytic productivity of an engineered sialidase from Trypanosoma rangeli for 3-sialyllactose production (2014), Enzyme Microb. Technol., 55, 85-93.
[Shiozaki 2014] Shiozaki, K.; Ryuzono, S.; Matsushita, N.; Ikeda, A.; Takeshita, K.; Chigwechokha, P.K.; Komatsu, M.; Miyagi, T. Molecular cloning and biochemical characterization of medaka (Oryzias latipes) lysosomal neu4 sialidase (2014), Fish Physiol. Biochem., 40, 1461-1472.
[Chigwechokha 2014] Chigwechokha, P.K.; Komatsu, M.; Itakura, T.; Shiozaki, K. Nile Tilapia Neu3 sialidases: molecular cloning, functional characterization and expression in Oreochromis niloticus (2014), Gene, 552, 155-164.
[Kurniyati 2013] Kurniyati, K.; Zhang, W.; Zhang, K.; Li, C. A surface-exposed neuraminidase affects complement resistance and virulence of the oral spirochaete Treponema denticola (2013), Mol. Microbiol., 89, 842-856.
[Sultana 2014] Sultana, I.; Yang, K.; Getie-Kebtie, M.; Couzens, L.; Markoff, L.; Alterman, M.; Eichelberger, M.C. Stability of neuraminidase in inactivated influenza vaccines (2014), Vaccine, 32, 2225-2230.
[Guo 2018] Guo, L.; Chen, X.; Xu, L.; Xiao, M.; Lu, L. Enzymatic synthesis of 6-sialyllactose, a dominant sialylated human milk oligosaccharide, by a novel exo-alpha-sialidase from Bacteroides fragilis NCTC9343 (2018), Appl. Environ. Microbiol., 84, e00071-18 .
[Ashida 2018] Ashida, H.; Tanigawa, K.; Kiyohara, M.; Katoh, T.; Katayama, T.; Yamamoto, K. Bifunctional properties and characterization of a novel sialidase with esterase activity from Bifidobacterium bifidum (2018), Biosci. Biotechnol. Biochem., 82, 2030-2039 .
[Huang 2015] Huang, K.; Wang, M.M.; Kulinich, A.; Yao, H.L.; Ma, H.Y.; Martinez, J.E.; Duan, X.C.; Chen, H.; Cai, Z.P.; Flitsch, S.L.; Liu, L.; Voglmeir, J. Biochemical characterisation of the neuraminidase pool of the human gut symbiont Akkermansia muciniphila (2015), Carbohydr. Res., 415, 60-65 .